Putrescine biosynthesis via agmatine pathway in Salmonella heidelberg (strain SL476)

Class: Amine and polyamine biosynthesis

Sub-pathway: putrescine from agmatine
Step 1 of 1: Agmatinase, gene speB (SeHA_C3316), UniProt B4THG3, EC 3.5.3.11
  agmatine + H2O = urea + putrescine [RHEA:13929]
  Cofactors: Mn(2+)
  Function: Catalyzes the formation of putrescine from agmatine.
  Evidence for the pathway: by sequence model
